Alterations of DNA damage response pathway: Biomarker and therapeutic strategy for cancer immunotherapy
Alterations of DNA damage response pathway: Biomarker and therapeutic strategy for cancer immunotherapy. Minlin Jiang, et al. Acta Pharm Sin B. 2021 Oct;11(10):2983-2994. PMC8546664, F4

Therapeutic strategy of DDR alterations in cancer immunotherapy. Combination strategy: cancer cells treated with PARP inhibitors are sensitive to immune checkpoint inhibitors. PARP inhibitors increase genomic instability, activate immune pathway and upregulate the expression of PD-L1 on cancer cells, making the combination of PARP inhibitor with ICIs a promising strategy against cancer.
